Pathway: AMP biosynthesis via de novo pathway
Organism: Trypanosoma cruzi (strain CL Brener)

Class: Purine metabolism

Sub-pathway: AMP from IMP
Step 1 of 2: Adenylosuccinate synthetase 2, gene Tc00.1047053508731.60, UniProt Q4CWX1, EC 6.3.4.4
  IMP + L-aspartate + GTP = N(6)-(1,2-dicarboxyethyl)-AMP + GDP + phosphate + 2 H(+) [RHEA:15753]
  Cofactors: Mg(2+)
  Location: Cytoplasm
  Function: Plays an important role in the salvage pathway for purine nucleotide biosynthesis. Catalyzes the first committed step in the biosynthesis of AMP from IMP (By similarity).
  Evidence for the pathway: by sequence model
Step 1 of 2: Adenylosuccinate synthetase 1, gene Tc00.1047053509683.80, UniProt Q4DLT6, EC 6.3.4.4
  IMP + L-aspartate + GTP = N(6)-(1,2-dicarboxyethyl)-AMP + GDP + phosphate + 2 H(+) [RHEA:15753]
  Cofactors: Mg(2+)
  Location: Cytoplasm
  Evidence for the pathway: by sequence model
